MNXR156163: reaction in the MetaNetX namespace

Reaction: ergothioneine (thione form) + pyruvate + NH4(+) = Hercynylcysteine sulfoxide
Not balanced or not checked.
Compounds:
- ergothioneine (thione form) (MNXM1092957; chebi:82707), C9H15N3O2S, charge 0, SMILES C[N+](C)(C)[C@@H](CC1=CNC(=S)N1)C(=O)[O-]
- pyruvate (MNXM23; chebi:15361), C3H3O3, charge -1, SMILES CC(=O)C(=O)[O-]
- NH4(+) (MNXM729302; chebi:28938), H4N, charge 1, SMILES [H][N+]([H])([H])[H]
- Hercynylcysteine sulfoxide (MNXM1093156; biggM:hercyso)

The same reaction in each source database:
- BiGG EGTE: Ammonium + Pyruvate + Ergothioneine = Hercynylcysteine sulfoxide
